Hypoxia response via HIF activation
Source: PANTHER, through Pathway Commons. Organism: Homo sapiens.
These relations were computed from reaction records, so a cited paper may support only one of the underlying steps.

Binary relations derived from the pathway's reactions:
1-phosphatidyl-1D-myo-inositol 3,4,5-trisphosphate affects AKT1, AKT2, AKT3 [PMID 13678960, 17373657, 17988211].
hydroxy group affects HIF1A.
AKT1 changes the state of MTOR [PMID 1614535, 10499523, 10567225, 10843732, 10910062, 11352916 and 154 more].
AKT2 changes the state of MTOR [PMID 11352916, 12820960, 12869586, 17277771, 17329361, 17386266 and 2 more].
EGLN1 changes the state of HIF1A [PMID 11292861, 11292862, 11595184, 11598268, 12351678, 12615973 and 13 more].
EGLN2 changes the state of HIF1A [PMID 11292861, 11292862, 11595184, 11598268, 12351678, 12615973 and 7 more].
EGLN3 changes the state of HIF1A [PMID 11292861, 11292862, 11595184, 11598268, 12351678, 12615973 and 12 more].
VHL changes the state of HIF1A [PMID 11292861, 11292862, 11598268, 12351678, 12615973, 12788921 and 12 more].
AKT1 controls phosphorylation of MTOR [PMID 1614535, 10499523, 10567225, 10910062, 11940578, 12036952 and 138 more]; RORC.
Each of AKT2, AKT3 controls phosphorylation of MTOR, RORC.
Each of MTOR, RORC controls phosphorylation of HIF1A.
PIK3C3 catalyses a step that precedes the step catalysed by PIK3CA, PIK3CB, PIK3CD, PIK3CG, PIK3R1, PIK3R2, PIK3R3 [PMID 9043658, 9211928, 10358929, 11493657]; PTEN [PMID 1374684, 1381348, 1654322, 2466336, 2833705, 7543144 and 124 more]; TPTE.
PIK3CA catalyses a step that precedes the step catalysed by PIK3C3, PIK3CB, PIK3CD, PIK3CG, PIK3R1, PIK3R2, PIK3R3 [PMID 9043658, 9211928, 10358929, 11493657]; PTEN [PMID 1374684, 1381348, 1654322, 2466336, 2833705, 7543144 and 124 more]; TPTE.
PIK3CB catalyses a step that precedes the step catalysed by PIK3C3, PIK3CA, PIK3CD, PIK3CG, PIK3R1, PIK3R2, PIK3R3, TPTE; PTEN [PMID 1374684, 1381348, 1654322, 2466336, 2833705, 7543144 and 124 more].
PIK3CD catalyses a step that precedes the step catalysed by PIK3C3, PIK3CA, PIK3CB, PIK3CG, PIK3R1, PIK3R2, PIK3R3, TPTE; PTEN [PMID 1372019, 1374684, 1381348, 1654322, 2466336, 2833705 and 129 more].
PIK3CG catalyses a step that precedes the step catalysed by PIK3C3, PIK3CA, PIK3CB, PIK3CD, PIK3R1, PIK3R2, PIK3R3 [PMID 9043658, 9211928, 10358929, 11493657]; PTEN [PMID 1374684, 1381348, 1654322, 2466336, 2833705, 7543144 and 124 more]; TPTE.
PIK3R1 catalyses a step that precedes the step catalysed by PIK3C3, PIK3CA, PIK3CB, PIK3CD, PIK3CG, PIK3R2, PIK3R3, TPTE; PTEN [PMID 1372019, 1374684, 1381348, 1654322, 2466336, 2833705 and 129 more].
PIK3R2 catalyses a step that precedes the step catalysed by PIK3C3, PIK3CA, PIK3CB, PIK3CD, PIK3CG, PIK3R1, PIK3R3, TPTE; PTEN [PMID 1374684, 1381348, 1654322, 2466336, 2833705, 7543144 and 124 more].
PIK3R3 catalyses a step that precedes the step catalysed by PIK3C3, PIK3CA, PIK3CB, PIK3CD, PIK3CG, PIK3R1, PIK3R2, TPTE; PTEN [PMID 1374684, 1381348, 1654322, 2466336, 2833705, 7543144 and 124 more].
1-phosphatidyl-1D-myo-inositol 4,5-bisphosphate is consumed under control of PIK3C3, TPTE; PIK3CA [PMID 2174051, 7624799, 7713498, 8246984, 9113989, 10508235 and 13 more]; PIK3CB [PMID 2174051, 7624799, 7713498, 8246984, 9113989, 10508235 and 14 more]; PIK3CD [PMID 2174051, 7624799, 7713498, 8246984, 9113989, 10508235 and 12 more]; PIK3CG [PMID 2174051, 7624799, 7713498, 8246984, 9113989, 12507995 and 2 more]; PIK3R1 [PMID 2174051, 7624799, 7713498, 8246984, 9113989, 12507995 and 3 more]; PIK3R2 [PMID 2174051, 7624799, 7713498, 8246984, 9113989, 12507995 and 1 more]; PIK3R3 [PMID 2174051, 7624799, 7713498, 8246984, 9113989, 11752399 and 3 more]; PTEN [PMID 15653324, 17097148, 17373657, 17988211, 18651095].
hydroxy group is consumed under control of PSMA1, PSMA2, PSMA3, PSMA4, PSMA5, PSMA6, PSMA7, PSMA8, PSMB1, PSMB10, PSMB3, PSMB7.
1-phosphatidyl-1D-myo-inositol 4,5-bisphosphate is used to produce 1-phosphatidyl-1D-myo-inositol 3,4,5-trisphosphate [PMID 10508235, 11406365, 12461567, 13678960, 15653324, 15734146 and 11 more].
Each of PIK3C3, TPTE controls production of 1-phosphatidyl-1D-myo-inositol 3,4,5-trisphosphate.
PIK3CA controls production of 1-phosphatidyl-1D-myo-inositol 3,4,5-trisphosphate [PMID 10508235, 10551845, 11406365, 12461567, 13678960, 15653324 and 7 more].
PIK3CB controls production of 1-phosphatidyl-1D-myo-inositol 3,4,5-trisphosphate [PMID 8246984, 10508235, 10551845, 11406365, 11752399, 11916960 and 9 more].
PIK3CD controls production of 1-phosphatidyl-1D-myo-inositol 3,4,5-trisphosphate [PMID 9113989, 10508235, 11406365, 12461567, 13678960, 15653324 and 6 more].
PIK3CG controls production of 1-phosphatidyl-1D-myo-inositol 3,4,5-trisphosphate [PMID 7624799, 12507995, 16476736].
PIK3R1 controls production of 1-phosphatidyl-1D-myo-inositol 3,4,5-trisphosphate [PMID 10551845, 13678960, 19036708].
PIK3R2 controls production of 1-phosphatidyl-1D-myo-inositol 3,4,5-trisphosphate [PMID 9113989].
PIK3R3 controls production of 1-phosphatidyl-1D-myo-inositol 3,4,5-trisphosphate [PMID 8246984, 11752399, 11916960].
PTEN controls production of 1-phosphatidyl-1D-myo-inositol 3,4,5-trisphosphate [PMID 10551845, 15653324, 17097148, 17373657, 17988211, 18651095].
Found in complexes with one another: ARNT, CREBBP, HIF1A [PMID 8663540, 14681455, 23033253, 27721191, 30429208].
Found in complexes with one another: GPR37, PRKN.
Found in complexes with one another: GPR37L1, PRKN.

Genes (37): AKT1, AKT2, AKT3, ARNT, CREBBP, EGLN1, EGLN2, EGLN3, GPR37, GPR37L1, HIF1A, MTOR, PIK3C3, PIK3CA, PIK3CB, PIK3CD, PIK3CG, PIK3R1, PIK3R2, PIK3R3, PRKN, PSMA1, PSMA2, PSMA3, PSMA4, PSMA5, PSMA6, PSMA7, PSMA8, PSMB1, PSMB10, PSMB3, PSMB7, PTEN, RORC, TPTE, VHL
Small molecules (3): 1-phosphatidyl-1D-myo-inositol 3,4,5-trisphosphate; 1-phosphatidyl-1D-myo-inositol 4,5-bisphosphate; hydroxy group